UPF2: pathway-derived functional interactions
Reactome functional interaction network. Organism: Homo sapiens.

UPF2 is functionally linked, without direction, to [same complex, shared input] EIF4G1, ETF1, FAU, GSPT1, GSPT2, NCBP1, NCBP2, PABPC1, PPP2CA, PPP2R1A, PPP2R2A, RPL10, RPL10A, RPL11, RPL12, RPL13, RPL13A, RPL14, RPL15, RPL17, RPL18, RPL18A, RPL19, RPL21, RPL22, RPL23, RPL23A, RPL24, RPL26, RPL27, RPL27A, RPL28, RPL29, RPL3, RPL30, RPL31, RPL32, RPL34, RPL35, RPL35A, RPL36, RPL36A, RPL37, RPL37A, RPL38, RPL39, RPL4, RPL41, RPL5, RPL6, RPL7, RPL7A, RPL8, RPL9, RPLP0, RPLP1, RPLP2, RPS10, RPS11, RPS12, RPS13, RPS14, RPS15, RPS15A, RPS16, RPS17, RPS18, RPS19, RPS2, RPS20, RPS21, RPS23, RPS24, RPS25, RPS26, RPS27, RPS27A, RPS28, RPS29, RPS3, RPS3A, RPS4X, RPS4Y1, RPS5, RPS6, RPS7, RPS8, RPS9, RPSA, SMG1, SMG5, SMG6, SMG7, SMG8, SMG9, UBA52, UPF1.
UPF2 is functionally linked, without direction, to [same complex] CASC3, EIF4A3, MAGOH, MAGOHB, RBM8A, RNPS1, UPF3A, UPF3B.
UPF2 is functionally linked, without direction, to [shared input] DCP1A, PNRC2.